A KEGG module

Reaction steps
Step 1: Crocetin => beta-D-Glucosyl crocetin. UDP-glucose + Crocetin <=> UDP + beta-D-Glucosyl crocetin (R09757, EC 2.4.1.271); catalysed by crocetin glucosyltransferase (UGT75L6, UGTCs2, K21371).
Step 2: beta-D-Glucosyl crocetin => beta-D-Gentiobiosyl crocetin. UDP-glucose + beta-D-Glucosyl crocetin <=> UDP + beta-D-Gentiobiosyl crocetin (R10988, EC 2.4.1.330); catalysed by beta-D-glucosyl crocetin beta-1,6-glucosyltransferase (UGT94E5, K21354).
Step 3: beta-D-Gentiobiosyl crocetin => trans-Crocetin (beta-D-glucosyl) (beta-D-gentibiosyl) ester. UDP-glucose + beta-D-Gentiobiosyl crocetin <=> UDP + trans-Crocetin (beta-D-glucosyl) (beta-D-gentibiosyl) ester (R09759, EC 2.4.1.271); catalysed by crocetin glucosyltransferase (UGT75L6, UGTCs2, K21371).
Step 4: From the product of step 1: beta-D-Glucosyl crocetin => Bis(beta-D-glucosyl) crocetin. UDP-glucose + beta-D-Glucosyl crocetin <=> UDP + Bis(beta-D-glucosyl) crocetin (R09758, EC 2.4.1.271); catalysed by crocetin glucosyltransferase (UGT75L6, UGTCs2, K21371).
Step 5: Bis(beta-D-glucosyl) crocetin => trans-Crocetin (beta-D-glucosyl) (beta-D-gentibiosyl) ester. UDP-glucose + Bis(beta-D-glucosyl) crocetin <=> UDP + trans-Crocetin (beta-D-glucosyl) (beta-D-gentibiosyl) ester (R10989, EC 2.4.1.330); catalysed by beta-D-glucosyl crocetin beta-1,6-glucosyltransferase (UGT94E5, K21354).
Step 6: trans-Crocetin (beta-D-glucosyl) (beta-D-gentibiosyl) ester => Crocin. UDP-glucose + trans-Crocetin (beta-D-glucosyl) (beta-D-gentibiosyl) ester <=> UDP + Crocin (R10990, EC 2.4.1.330); catalysed by beta-D-glucosyl crocetin beta-1,6-glucosyltransferase (UGT94E5, K21354).

Required orthologs, block by block
Step 1: crocetin glucosyltransferase (UGT75L6, UGTCs2, K21371)
Step 2: beta-D-glucosyl crocetin beta-1,6-glucosyltransferase (UGT94E5, K21354)

Logical definition
K21371 K21354

Organisms with the complete set
1 genomes: Plants 1
Including Coffea arabica (coffee)

The module described above: Crocin biosynthesis, crocetin => crocin
KEGG module M00900
Class: Pathway modules > Biosynthesis of other secondary metabolites > Biosynthesis of phytochemical compounds

Pathways
Biosynthesis of various plant secondary metabolites (map00999)
Metabolic pathways (map01100)
Biosynthesis of secondary metabolites (map01110)

References
Nagatoshi M et al. UGT75L6 and UGT94E5 mediate sequential glucosylation of crocetin to crocin in Gardenia jasminoides. FEBS Lett 586:1055-61 (2012) doi:10.1016/j.febslet.2012.03.003
